Pathway figure: ATM and ATR signaling pathways
Paper: Prospects for the Use of ATR Inhibitors to Treat Cancer. Jill M. Wagner, et al. Pharmaceuticals (Basel). 2010 May;3(5):1311-1334. PMC4033983, F2
Text mining of the figure suggests these Homo sapiens genes: ATR, ATM

Caption: ATM and ATR signaling pathways. DNA DSBs generally activate ATM, which along with the Mre11-Rad50-NBS1 complex, can facilitate DNA repair or phosphorylate the Chk2 kinase leading to activation of p53 followed by G1 arrest or apoptosis. Alternatively, extensive regions of single-stranded DNA that result from the continued activity of helicases after replication forks are stalled (see ) activate the ATR pathway. ATR, together with the Rad9-Hus1-Rad1 complex can activate Chk1. Chk1 in turn phosphorylates Cdc25A and Cdc25C, which targets the former for degradation and the latter for sequestration, causing the cells to arrest in S or G2. Chk1 activation can also facilitate DNA repair.
